CENATAC-DT (Homo sapiens): relations recorded in Comparative Toxicogenomics Database

CENATAC-DT is affected by sodium arsenite [PMID 34032870].